Automatic matches of the figure's words to Homo sapiens gene names (unchecked): KDR, FLT1, VEGFD, VEGFB, TAC3, VEGFC, FGF2, FLT4, VEGFA, PGF

Caption: NK-B/TXA2 regulatory axis. The model illustrates extracellular signaling (I), intracellular signaling (II), and effector modules (III), each consisting of multiple reactions, which collectively oppose angiogenesis. NK-B, which is expressed in neurons, erythroid cells, and the placenta, signals through NK receptors to increase cAMP and to suppress Ca2+ oscillations. TXA2 signaling mimics IBMX in potentiating NK-B−dependent cAMP induction and downstream responses that are sensitive to changes in cAMP levels. The functional consequences include VEGF and VEGFR down-regulation, decreased cell motility, and increased calreticulin synthesis. The dotted line denotes a putative pathway that is not yet supported by experimental evidence.
Paper: An antiangiogenic neurokinin-B/thromboxane A2 regulatory axis. Saumen Pal, et al. J Cell Biol. 2006 Sep 25;174(7):1047-1058. PMC2064395, F9
Pathway figure: NK-B/TXA2 regulatory axis
